tert-Butylhydroperoxide
Platichthys flesus, Comparative Toxicogenomics Database, MeSH D020122

Tert-Butylhydroperoxide results in increased expression of mRNA:
- 1-SF, ABHD6, AGXT, AHSG, AMY1C, APN, APOC2, APOD, ARHGAP19, AS3MT, ATP5MF, ATP5MG, ATP5PO, ATP6, BHMT, C9, CCNG1, CD48, CD74, CDA, CDKN2AIP, CEBPA, CELA3B, CEP350, CETP, CFAP20, CHCHD2, CHCHD3, CHMP1B, CLEC10A, CLTC, COMTD1, COPE, COX6A2, COX6C, COX7C, CP, CPNE3, CST3, CSTB, CTSL, CYCS, CYP3A4, DDX3X, DERL2, DHRS4, DLC2, DNAJC5, EEF1D, EEF2, EGR1, EIF3B, F2, FBL, FCER1G, FGA, FGG, FIS1, FOS, FTH1, FUNDC1, GABARAPL2, GABPB1, GAPDH, GCH1, GLDC, GLRX, GNG5, GPX1, GPX4, GSPT1, GTF2B, H2BC3, H3C13, HARS1, HDHD3, HNF1B, HS90A, IFI27, IL25, KL, LIN52, LMAN1, MAPK12, MED10, MED20, MEP1B, MGST3, MIOX, MRC1, MRPL32, MRPS6, MYCBP, MYL12A, NACA, NCF4, NDUFA12, NDUFS4, NR5A2, OAZ1, PDIA4, PEX11B, PITPNB, PMT, PSMB1, PSMC5, PSMD10, PTPN6, PXN, PYCR3, RB1CC1, RCL1, RHOA, RNPS1, RPL13, RPL13A, RPL17, RPL18, RPL27, RPL29, RPL31, RPL39, RPL6, RPL7A, RPLP1, RPS10, RPS14, RPS15A, RPS16, RPS2, RPS21, RPS27, RPS5, RPS8, RTN1, SEC11A, SEC61A1, SELENOM, SEPHS2, SERPING1, SIX6, SLC30A1, SND1, SOD1, SPCS1, SPCS2, SSR3, SSR4, SYNCRIP, TC2N (PMID 18804290)
- TIMM23, TKT, TOMM40, TRIM16, TSP_03031, UBE2L3, UBE2R2, UBE2V2, UPP2, UQCRFS1, USP16, VDAC1, VMO1, ZNF234, ZNG1C (PMID 18804290)

Tert-Butylhydroperoxide results in decreased expression of mRNA:
- ALDH2, AMBP, AMPM1, APOA1, ATAD1, ATP5IF1, B2M, BLNK, C3, CAPNS1, CCL4, CSF3, CTSA, CTSV, CXCL8, CYBA, DAZAP2, DLD, DYNLT3, FAH, FBP1, GNB1, GPAT3, HSD17B10, IMPA1, ITIH3, JAKMIP1, KRTCAP2, MED29, MGST1, MR1, MSMB, ND3, NPM1, NT5C3A, PHF20, PLP2, POLR2F, PRF1, PRPF40A, PRR15L, PSMA4, PTGDS, PTGR1, RBM25, REM2, SHMT1, SLC4A2, SPCS3, SRRM4, STC1, TALDO1, TARDBP, TCP1, TM4SF5, TSPO, TTR, USP14, VPS45, ZFP36L2 (PMID 18804290)

Tert-Butylhydroperoxide affects the expression of mRNA:
- ALAS1, ARRDC3, ATG16L1, EIF4EBP3, HAMP, PSMA7 (PMID 18804290)
